Relations of Homo sapiens ENPP2 in HumanCyc, through Pathway Commons
Pathway Commons derived these pairs by rule from the database's reactions. Any PMIDs belong to those reactions, and may not test the pair.

ENPP2 catalyses a step that precedes the step catalysed by ABHD5 [PMID 14998370]; AGPAT1 [PMID 14998370]; AGPAT2 [PMID 14998370]; AGPAT3 [PMID 14998370]; AGPAT4 [PMID 14998370]; AGPAT5 [PMID 14998370]; ALOX12 [PMID 14998370, 27245907]; ALOX15 [PMID 14998370, 27245907]; ALOX5 [PMID 14998370, 27245907]; CHAT [PMID 12176993]; CHDH [PMID 12176993, 23906661]; CHKA [PMID 12176993, 17007874]; CHKB [PMID 12176993]; ETNK1 [PMID 11044454, 12176993]; ETNK2 [PMID 12176993]; FAAH [PMID 9122178, 9822713, 14998370]; FAAH2 [PMID 14998370, 17015445]; LCLAT1 [PMID 14998370]; LPCAT3 [PMID 14998370]; LPCAT4 [PMID 14998370]; MBOAT1 [PMID 14998370]; MBOAT2 [PMID 14998370]; MBOAT7 [PMID 14998370]; PTDSS2 [PMID 12176993, 19014349].
ENPP2 controls production of fatty acid [PMID 14998370].